Curated chemical-gene interactions, Comparative Toxicogenomics Database
Organism: Oreochromis niloticus

The compound results in increased expression of mRNA:
- APAF1, BAX, CASP3A, CASP9, MT2, TNFB (PMID 35182770)

Interactions in context:
- beta-Glucans inhibits the reaction [the compound results in increased expression of APAF1 mRNA] (PMID 35182770)
- beta-Glucans inhibits the reaction [the compound results in increased expression of BAX mRNA] (PMID 35182770)
- beta-Glucans inhibits the reaction [the compound results in increased expression of CASP3A mRNA] (PMID 35182770)
- beta-Glucans inhibits the reaction [the compound results in increased expression of CASP9 mRNA] (PMID 35182770)

Effects on cell and tissue processes:
- the compound results in increased glutathione metabolic process, in B-Lymphocytes, Phagocytes (PMID 35182770)
- [the compound results in increased glutathione metabolic process] which results in increased oxidation of Glutathione, in B-Lymphocytes, Phagocytes (PMID 35182770)
- beta-Glucans inhibits the reaction [the compound results in increased negative regulation of mitochondrial membrane potential], in B-Lymphocytes, Phagocytes (PMID 35182770)
- the compound results in increased negative regulation of mitochondrial membrane potential, in B-Lymphocytes, Phagocytes (PMID 35182770)
- beta-Glucans inhibits the reaction [the compound results in increased negative regulation of phagocytosis], in B-Lymphocytes, Phagocytes (PMID 35182770)
- the compound results in increased negative regulation of phagocytosis, in B-Lymphocytes, Phagocytes (PMID 35182770)
- beta-Glucans inhibits the reaction [the compound results in increased positive regulation of apoptotic process], in B-Lymphocytes, Phagocytes (PMID 35182770)
- the compound results in increased positive regulation of apoptotic process, in B-Lymphocytes, Phagocytes (PMID 35182770)
- beta-Glucans inhibits the reaction [the compound inhibits the reaction [Lipopolysaccharides results in increased positive regulation of nitric oxide biosynthetic process]], in B-Lymphocytes, Phagocytes (PMID 35182770)
- the compound inhibits the reaction [Lipopolysaccharides results in increased positive regulation of nitric oxide biosynthetic process], in B-Lymphocytes, Phagocytes (PMID 35182770)
- the compound results in increased positive regulation of reactive oxygen species biosynthetic process, in B-Lymphocytes, Phagocytes (PMID 35182770)

Compound: cupric oxide (MeSH C030973)
